CBF2 (SGD:S000003372)
Organism: Saccharomyces cerevisiae S288C
Type: Gene Ontology causal activity model

Annotated activities:
- CBF2 has DNA binding, bending [direct assay: PMID 10097110]
- CBF2 has centromeric DNA binding [direct assay: PMID 9407032]
- CBF2 acts causally upstream of or within kinetochore assembly [mutant phenotype: PMID 42686770]
- CBF2 acts in mitotic spindle elongation [mutant phenotype: PMID 16381814]
- CBF2 acts in chromosome segregation [mutant phenotype: PMID 8486732]
- CBF2 acts in septin ring assembly [mutant phenotype: PMID 16330709]
Other statements:
- CBF2 (located in condensed chromosome, centromeric region) [direct assay: PMID 9407032]
- CBF2 (located in nucleus) [high throughput direct assay: PMID 22842922]
- CBF2 (located in spindle midzone) [direct assay: PMID 12566427]
- CBF2 (located in spindle) [direct assay: PMID 16381814]
- CBF2 (part of CBF3 complex) [direct assay: PMID 1997204]
- CBF2 (part of CBF3 complex) [direct assay: PMID 8670864]
- CBF2 (part of CBF3 complex) [direct assay: PMID 8706132]